EC 2.3.1.252: mycolipanoate synthase

Other names: mycolipanoic acid synthase
Class: Transferases (EC 2.-.-.-) > Acyltransferases (EC 2.3.-.-) > Transferring groups other than amino-acyl groups (EC 2.3.1.-)
Reaction catalysed:
- holo-[mycolipanoate synthase] + a long-chain fatty acyl-CoA + 3 (S)-methylmalonyl-CoA + 6 NADPH + 9 H(+) = long-chain mycolipanoyl-[mycolipanoate synthase] + 3 CO2 + 6 NADP(+) + 4 CoA + 3 H2O
Rhea reactions: holo-[mycolipanoate synthase] + a long-chain fatty acyl-CoA + 3 (S)-methylmalonyl-CoA + 6 NADPH + 9 H(+) = long-chain mycolipanoyl-[mycolipanoate synthase] + 3 CO2 + 6 NADP(+) + 4 CoA + 3 H2O (RHEA:50344)
Comments:
- This mycobacterial enzyme accepts long-chain fatty acyl groups from their CoA esters and extends them by incorporation of three methylmalonyl (but not malonyl) residues, forming trimethyl-branched fatty-acids such as (2S,4S,6S)-2,4,6-trimethyl-tetracosanoate (C27-mycolipanoate).
- Since the enzyme lacks a thioesterase domain, the product remains bound to the enzyme and requires additional enzyme(s) for removal.
Pathways recorded on its proteins:
- Lipid metabolism; fatty acid biosynthesis (1)

Swiss-Prot proteins (1 in 1 organisms):
- Mycobacterium tuberculosis (strain ATCC 25618 / H37Rv): msl3 (A0A089QRB9)
